Reaction: (6S)-5-formyl-5,6,7,8-tetrahydrofolate + L-glutamate = (6S)-5,6,7,8-tetrahydrofolate + N-formimidoyl-L-glutamate
Not balanced or not checked.
Compounds:
- (6S)-5-formyl-5,6,7,8-tetrahydrofolate (MNXM1091982; chebi:57457), C20H21N7O7, charge -2, SMILES NC1=NC2=C(C(=O)N1)N(C=O)[C@@H](CNC1=CC=C(C(=O)N[C@@H](CCC(=O)[O-])C(=O)[O-])C=C1)CN2
- L-glutamate (MNXM741173; chebi:29985), C5H8NO4, charge -1, SMILES [NH3+][C@@H](CCC(=O)[O-])C(=O)[O-]
- (6S)-5,6,7,8-tetrahydrofolate (MNXM1103936; chebi:57453), C19H21N7O6, charge -2, SMILES NC1=NC2=C(N[C@@H](CNC3=CC=C(C(=O)N[C@@H](CCC(=O)[O-])C(=O)[O-])C=C3)CN2)C(=O)N1
- N-formimidoyl-L-glutamate (MNXM496; chebi:58928), C6H9N2O4, charge -1, SMILES [NH2+]=CN[C@@H](CCC(=O)[O-])C(=O)[O-]

The same reaction in each source database:
- BiGG: 5,6,7,8-Tetrahydrofolate + N-Formimidoyl-L-glutamate = 5-Formyltetrahydrofolate + L-Glutamate
- VMH: L-glutamate + 5-formyltetrahydrofolate(2-) => 5,6,7,8-Tetrahydrofolate + N-Formimidoyl-L-glutamate

Names: 5-Formyltetrahydrofolate:L-Glutamate N-Formiminotransferase

Source identifiers: BiGG HMR_9726, VMH HMR_9726
MetaNetX MNXR158901
